sult1st1 (ZFIN:ZDB-GENE-030131-2144)
Organism: Danio rerio
Type: Gene Ontology causal activity model

Annotated activities:
- sult1st1 acts causally upstream of or within xenobiotic metabolic process [PMID 12755695]